D-galactose 6-phosphate degradation in Staphylococcus aureus (strain NCTC 8325 / PS 47)

Class: Carbohydrate metabolism

Sub-pathway: D-tagatose 6-phosphate from D-galactose 6-phosphate
Step 1 of 1: Galactose-6-phosphate isomerase subunit LacA, gene lacA (SAOUHSC_02455), UniProt Q2G2R4, EC 5.3.1.26
  aldehydo-D-galactose 6-phosphate = keto-D-tagatose 6-phosphate [RHEA:13033]
  Evidence for the pathway: by sequence model
Step 1 of 1: Galactose-6-phosphate isomerase subunit LacB, gene lacB (SAOUHSC_02454), UniProt Q2G2R0, EC 5.3.1.26
  aldehydo-D-galactose 6-phosphate = keto-D-tagatose 6-phosphate [RHEA:13033]
  Evidence for the pathway: by sequence model
